Kinetic measurements of one enzymatic reaction
Homo sapiens: glucuronosyltransferase (EC 2.4.1.17).
  - forward direction; rate law Michaelis-Menten; pH 7.4, 37 °C; Km(Testosterone) 5.6e-06 ± 9.6e-07 M, concentration(UDPglucuronate) 0.005 M, concentration(Testosterone) 1e-06 to 2.5e-05 M, Vmax 3.267e-09 ± 1.883e-09 mol s^-1 g^-1, concentration(unknown compound) 0.3 mg/ml
  - forward direction; rate law Michaelis-Menten; recombinant; pH 7.4, 37 °C; concentration(UDPglucuronate) 0.005 M, concentration(Testosterone) 1e-06 to 2.5e-05 M, concentration(unknown compound) 1 mg/ml, Km(Testosterone) 5.7e-06 ± 1e-08 M, Vmax 7.5e-11 ± 3.333e-14 mol s^-1 g^-1
  - forward direction; rate law Michaelis-Menten; recombinant; pH 7.4, 37 °C; Km(Testosterone) 3.8e-06 ± 1e-08 M, Vmax 8.467e-09 ± 1e-11 mol s^-1 g^-1, concentration(Testosterone) 1e-06 to 2.5e-05 M, concentration(UDPglucuronate) 0.005 M, concentration(unknown compound) 0.1 mg/ml

Reaction: UDPglucuronate + Testosterone <-> UDP + Testosterone glucuronide (SABIO-RK)
Pathways: Steroid hormone biosynthesis
KEGG Reaction: R02502
MetaNetX Reaction: MNXR146701